smoothened
KEGG ortholog K06226
Symbol: SMO

[Pathways]
  Hedgehog signaling pathway (map04340)
  Hedgehog signaling pathway - fly (map04341)
  Axon guidance (map04360)
  Pathways in cancer (map05200)
  Proteoglycans in cancer (map05205)
  Basal cell carcinoma (map05217)

[Diseases]
  Basal cell carcinoma (H00039)
  Pallister-Hall syndrome (H00502)
  Meningioma (H01556)
  Medulloblastoma (H01667)
  Curry-Jones syndrome (H02968)

[Functional classification]
  KEGG Orthology (KO) > Brite Hierarchies > Protein families: signaling and cellular processes > G protein-coupled receptors
  G protein-coupled receptors > Frizzled / Smoothened family

[Genes in model organisms]
  Homo sapiens (human): SMO
  Mus musculus (house mouse): Smo
  Drosophila melanogaster (fruit fly): smo
  Rattus norvegicus (rat): Smo
  Danio rerio (zebrafish): smo

[Cross-references]
  GO: 0005113
  TC: 9.A.14.16.4

[References]
  Yang C et al. Smoothened transduces Hedgehog signal by forming a complex with Evc/Evc2. Cell Res 22:1593-604 (2012) doi:10.1038/cr.2012.134
  Akiyama H et al. Cloning of a mouse smoothened cDNA and expression patterns of hedgehog signalling molecules during chondrogenesis and cartilage differentiation in clonal mouse EC  cells, ATDC5. Biochem Biophys Res Commun 235:142-7 (1997) PMID:9196051
